Organism: Mus musculus

Ligands in cell-cell communication lists:
- Sema3b (Semaphorin-3B): listed by CellChatDB v2, LIANA mouse consensus; SEMA3 signalling; secreted signaling; PMID 27533782
- Sema3c (Semaphorin-3C): listed by CellChatDB v2, LIANA mouse consensus; SEMA3 signalling; secreted signaling; PMID 27533782
- Sema3d (Semaphorin-3D): listed by CellChatDB v2, LIANA mouse consensus; SEMA3 signalling; secreted signaling; PMID 27533782
- Sema3f (Semaphorin-3F): listed by CellChatDB v2, LIANA mouse consensus; SEMA3 signalling; secreted signaling; PMID 27533782
- Sema3g (Semaphorin-3G): listed by CellChatDB v2, LIANA mouse consensus; SEMA3 signalling; secreted signaling; PMID 27533782

Receptor: Nrp2+Plxna4